Organism: Rickettsia africae (strain ESF-5)

Member: 3-deoxy-manno-octulosonate cytidylyltransferase, gene kdsB (RAF_ORF0485), UniProt C3PN96, EC 2.7.7.38
  3-deoxy-alpha-D-manno-oct-2-ulosonate + CTP = CMP-3-deoxy-beta-D-manno-octulosonate + diphosphate [RHEA:23448]
  Location: Cytoplasm
  Function: Activates KDO (a required 8-carbon sugar) for incorporation into bacterial lipopolysaccharide in Gram-negative bacteria.
  Evidence for the pathway: by sequence model

Pathway: lipopolysaccharide biosynthesis (bacterial outer membrane biogenesis) in Rickettsia africae (strain ESF-5).
